Caption: The O-linked protein glycosylation pathway in N. elongata spp. glycolytica. The products of genes pglJ, pglK, pglM and pglN are responsible for the synthesis of UDP-di-N-acetylglucuronic acid that is used as a donor by the PglG glycosyltransferase in the extension of the UND-PP-disaccharide. PglGNelgly has relaxed specificity and minimally requires a UDP-glucuronic acid and accordingly PglJ. Although pglG is present in all human-associated Neisseria species, pglJ is not found in N. gonorrhoeae, N. meningitidis and N. lactamica. This situation provided the incentive to address the status of pglG in the latter species. OM, outer membrane; IM, inner membrane.
Paper: Allelic polymorphisms in a glycosyltransferase gene shape glycan repertoire in the O-linked protein glycosylation system of Neisseria. Nelson Wang, et al. Glycobiology. 2021 Apr;31(4):477-491. PMC8091471, F1
Pathway figure: O-linked protein glycosylation pathway in N
